Bifunctional enzyme IspD/IspF (gene ISPDF, UniProt A7I1V2, HMDBP12242)

Organism: Campylobacter hominis ATCC BAA-381
EC: 2.7.7.60, 4.6.1.12
Specific function: Bifunctional enzyme that catalyzes the formation of 4-diphosphocytidyl-2-C-methyl-D-erythritol from CTP and 2-C-methyl-D-erythritol 4-phosphate (MEP) (IspD), and catalyzes the conversion of 4-diphosphocytidyl-2-C-methyl-D-erythritol 2-phosphate (CDP-ME2P) to 2-C-methyl-D-erythritol 2,4-cyclodiphosphate (ME-CPP) with a corresponding release of cytidine 5-monophosphate (CMP) (IspF).
Domains: IspD (PF01128), YgbB (PF02542)

Associated metabolites
2-C-Methyl-D-erythritol

Pathways
Biosynthesis of secondary metabolites (map01110); isopentenyl diphosphate biosynthesis via DXP pathway; Terpenoid backbone biosynthesis (map00900)

Gene Ontology
Biological process: terpenoid biosynthetic process; isopentenyl diphosphate biosynthetic process, methylerythritol 4-phosphate pathway
Molecular function: metal ion binding; 2-C-methyl-D-erythritol 4-phosphate cytidylyltransferase activity; 2-C-methyl-D-erythritol 2,4-cyclodiphosphate synthase activity